Metabolic pathway of BC biosynthesis
Microbial Valorization of Agricultural and Agro-Industrial Waste into Bacterial Cellulose: Innovations for Circular Bioeconomy Integration. Ayaz M. Belkozhayev, et al. Microorganisms. 2025 Dec;13(12). PMC12735843, F1

Metabolic pathway of BC biosynthesis. Glucose and fructose are taken up and phosphorylated into glucose-6-phosphate and fructose-6-phosphate, which feed into the pentose phosphate and glycolytic pathways. Glucose-1-phosphate is further activated to UDP-glucose, the direct substrate for cellulose synthase. UDP-glucose is polymerized into β-1,4-glucan chains and exported across the cell envelope, where they assemble into crystalline BC microfibrils. This pathway highlights how carbon metabolism is redirected toward polymer synthesis, linking primary sugar utilization to sustainable biopolymer production. Note: Created with BioRender.com, License No. XC28LV5FD3 (accessed on 1 November 2025)
